Calcium signaling in efferocytosis
After cell death: the molecular machinery of efferocytosis. Byeongjin Moon, et al. Exp Mol Med. 2023 Aug;55(8):1644-1651. PMC10474042, F2

Store-operated calcium entry (SOCE) is induced upon apoptotic cell stimulation. Mertk binding to PS on apoptotic cells activates the downstream signaling pathway, inducing the release of calcium from the ER and thus the interaction between Stim1 and Orai1, which ultimately causes calcium entry into phagocytes during efferocytosis. In addition, Drp-1 upregulation during efferocytosis induces mitochondrial fission, which impedes MCU-mediated mitochondrial calcium sequestration. This SOCE and impairment of mitochondrial calcium sequestration elevate the intracellular calcium level in phagocytes during efferocytosis.

Possible Homo sapiens genes, matched automatically to the figure's text: MERTK, CRBN, ORAI1, STIM1, MCU
